MNXR151508: glycogen phosphorylase

Reaction: D-glucopyranose 1-phosphate (MNXM1364212) + Amylose (MNXM727739) = Starch (MNXM725899) + phosphate (MNXM9)
Not balanced or not checked.
EC numbers: 2.4.1.1 (glycogen phosphorylase)

The same reaction in each source database:
- SABIO-RK 2101: Phosphate + Starch = D-Glucose 1-phosphate + Amylose
